MNXR113115: (+)-linalool hydro-lyase (myrcene-forming)

Reaction: (S)-linalool = beta-myrcene + H2O
Mass and charge balanced.
EC numbers: 4.2.1.127 (linalool dehydratase)

The same reaction in each source database:
- KEGG R09702 ((+)-linalool hydro-lyase (myrcene-forming)): (+)-Linalool <=> Myrcene + H2O
- MetaCyc RXN-12335: (3S)-linalool <=> beta-myrcene + H2O
- Rhea 30711: (S)-linalool = beta-myrcene + H2O
- ModelSEED rxn16548 (linalool hydro-lyase (myrcene-forming); R09702; linalool dehydratase): (+)-Linalool = H2O + Myrcene
- ModelSEED rxn22782 (linalool hydro-lyase (myrcene-forming); RXN-12335.p; linalool dehydratase): (+)-Linalool = H2O + Myrcene
